Bleomycin (part 1 of 4)
Mus musculus, Comparative Toxicogenomics Database, MeSH D001761

Bleomycin results in increased expression of mRNA:
- Actg1, Actr10, Actr3b, Aox2, Bik, Calca, Cd14, Cd2, Cd83, Cert1, Col11a2, Col14a1, Col18a1, Col22a1, Col24a1, Col4a4, Col5a1, Col5a2, Col5a3, Col6a3, Col9a2, Colq, Csf2rb2, Cxcl14, Cxcr1, Fkbp10, Foxq1, Foxr1, Hmgb1-ps1, Ikbip, Il10ra, Il17rd, Il17re, Il33, Krt13, Krt87, Mmp23, Mucl3, Nlrp10, Notch4, Spc25, Tgif2, Tnfrsf1a, Tnfsf4, Traf2, Wnt1, Wnt10a, Wnt9a (PMID 36087614)
- Ankrd1, Arg1, Birc5, C1qb, Ccl17, Ccng1, Cdc20, Cdkn1a, Cldn4, Cxcl10, Lcn2, Mmp2, Sfrp1, Spp1, Timp1, Tnc (PMID 26345256)
- Ccr5, Cd33, Emcn, Hcls1, Ifitm1, Il13ra1, Itgb2, Lcp1, Lgals9, Lpxn, Ppfia4, Ptafr, Rac2, Serpinb2, Slpi, Vav1 (PMID 30825431)
- Ccr2, Foxp3, Gata3, Icam1, Mrc1, S1pr3, Smad7, Tbx21 (PMID 29033951)
- Fasl, Ifng, Il12b, Il12rb2, Tnf (PMID 11350791)
- Ccl12, Hif1a, Mmp3, Tgfb3 (PMID 28434932)
- Areg, Col3a1, Eln (PMID 26817844)
- Fzd6, Nfatc2, Tgfbr1 (PMID 28726637)
- Hspa1a, Hspa1b, Rela (PMID 37307957)
- Acta2, Tgfb1 (PMID 14609568)
- Bscl2, Srxn1 (PMID 22003191)
- Ccl11, Ccr3 (PMID 16314464)
- Ccl3, Il6 (PMID 26520185)
- Cebpb, Il1b (PMID 17177178)
- Col1a2, Egr1 (PMID 19147827)
- Cxcl12, Thbs1 (PMID 29720568)
- Cxcl2, Hgf (PMID 22687607)
- Cyba, Nox4 (PMID 35187969)
- Il17a, Serpine1 (PMID 35716765)
- Mir100hg, Vim (PMID 35472619)
- Ccl2 (PMID 15541506)
- Ccl5 (PMID 32828905)
- Ccn2 (PMID 19080365)
- Col1a1 (PMID 12003776)
- Fn1 (PMID 25071917)
- Igf1 (PMID 1705203)
- Il1rl1 (PMID 37399107)
- Il4 (PMID 11554783)
- Mir182 (PMID 31884830)
- Mmp9 (PMID 28694203)
- Plau (PMID 25648892)
- Ptgdr (PMID 20719937)
- Ptgs2 (PMID 26526764)
- Retnla (PMID 15322207)

Bleomycin results in increased expression of protein:
- Angptl3, Cx3cl1, Eng, Fgf1, Fgf2, Fgf7, PDGFAA, Prl2c2, Thbs2, Tymp, Vegfb (PMID 30825431)
- Ccl17, Ccl6, Cxcl9, Dlk1, Gas6, Havcr1, Il10, Il1a, Lep, Serpine1 (PMID 29175452)
- Fn1, Lcn2, Mmp2, Slpi, Spp1, Tnc (PMID 26345256)
- Arg1, Lgals3, Mmp9, Retnla (PMID 26526764)
- Dld, Eef1a1, Hspe1, Kit (PMID 29733421)
- Hmox1, Il1b, Parp1, Tnf (PMID 16317386)
- Cd44, Col3a1, Mmp7 (PMID 32032644)
- Cxcl1, Cxcl10, Il7 (PMID 36087614)
- Acta2, Plau (PMID 25648892)
- Ccl11, Ccr3 (PMID 16314464)
- Ccl2, Tgfb1 (PMID 15541506)
- Cdh2, Ogg1 (PMID 35654123)
- Col1a1, Pml (PMID 24762191)
- Col1a2, Vim (PMID 35472619)
- Dnm1l, Twist1 (PMID 37126650)
- Fshb, Lhb (PMID 34818114)
- Il1rl1, Il33 (PMID 37399107)
- Bax (PMID 37783230)
- Ccn2 (PMID 19080365)
- Cdk8 (PMID 38460002)
- Chil3 (PMID 33647319)
- Cp (PMID 12624602)
- Il12b (PMID 11350791)
- Il13 (PMID 38158113)
- Il6 (PMID 25071917)
- Nos2 (PMID 15684285)
- Osr1 (PMID 34460027)
- Ptgs2 (PMID 27704718)
- Rela (PMID 21575650)
- Stk11 (PMID 31302203)
- Timp1 (PMID 28300665)
- Trp53 (PMID 9683175)

Bleomycin results in decreased expression of mRNA:
- Ccl11, Ccl12, Ccl2, Ccl3, Ccl4, Ccl7, Ccl8, Cd86, Csf2, Cxcl10, Rela, Relb, Tlr1, Tnfsf11 (PMID 29720568)
- Cbx8, Cenpe, Espl1, Insig1, Lhfpl6, Rad51ap1, Robo1, Scube3, Slc6a15, Slc7a1, Smtn, Wif1 (PMID 30825431)
- Bmp7, Cd36, Fabp4, Hgf, Kl, Pten (PMID 29408570)
- Ets1, Ets2, Mir101a, Mir101b (PMID 28726637)
- Plau, Plaur (PMID 35716765)
- Bcl2l1 (PMID 34818114)
- Cdh1 (PMID 28300665)
- Ifng (PMID 25071917)
- Pparg (PMID 19147827)
- Sirt1 (PMID 25707573)

Bleomycin results in decreased expression of protein:
- Arg1, Cd34, Dll4, Fgf21, Hgf, Pecam1, Serpine1, Vwf (PMID 30825431)
- Atp5po, Atp6v1a, Dlat, Nap1l1, Thop1 (PMID 29733421)
- Gclc, Nfe2l2 (PMID 23570914)
- Mfn1, Mfn2 (PMID 37126650)
- Bcl2 (PMID 37783230)
- Cdh1 (PMID 28300665)
- Mir451a (PMID 34460027)
- Plau (PMID 25648892)
- Plaur (PMID 35716765)
- Pparg (PMID 27153807)
- Pten (PMID 29408570)
- Sirt1 (PMID 25707573)
- Smad7 (PMID 31884830)

Bleomycin results in increased phosphorylation of protein:
- Akt1, Mertk (PMID 22687607)
- Jun, Mapk8 (PMID 35716765)
- Nfe2l2 (PMID 23570914)
- Smad2 (PMID 26599507)
- Smad3 (PMID 27704718)

Bleomycin affects the expression of mRNA:
- Ccr5, Ctsa, Ctsb, Ctsh, Cxcl13, Egr1, Egr2 (PMID 26345256)

Bleomycin results in increased activity of protein:
- Fos, Jun, Nfkb1 (PMID 12003776)
- Casp3, Casp9 (PMID 22687607)
- Mpo (PMID 16317386)

Bleomycin results in increased secretion of protein:
- Cxcl2, Hgf, Il1b, Tgfb1, Tnf (PMID 22687607)
- Cxcl1 (PMID 26600069)

Bleomycin results in increased expression of protein modified form:
- Map1lc3b, Ulk1 (PMID 31302203)
- Rela, Stat3 (PMID 32032644)

Bleomycin results in increased cleavage of protein:
- Casp3 (PMID 37783230)

Bleomycin results in decreased activity of:
- Cat (PMID 28850077)

Bleomycin results in decreased expression of:
- Mir26a-1 (PMID 35785413)

Bleomycin results in increased expression of mRNA alternative form:
- Mkln1 (PMID 38460002)

Bleomycin affects the localization of protein:
- Nfe2l2 (PMID 23570914)

Bleomycin results in increased metabolism of protein:
- Sftpd (PMID 26526764)

Bleomycin results in increased expression of:
- Snhg6 (PMID 35785413)

Interactions in context:
- Calcitriol inhibits the reaction [Bleomycin results in increased phosphorylation of ACT1 protein] (PMID 26520185)
- 12-(3-adamantan-1-ylureido)dodecanoic acid inhibits the reaction [Bleomycin results in increased expression of ACTA2 mRNA] (PMID 28694203)
- 12-(3-adamantan-1-ylureido)dodecanoic acid inhibits the reaction [Bleomycin results in increased expression of and results in increased phosphorylation of ACTA2 protein] (PMID 28694203)
- 2-((dimethylamino)methyl)-9-hydroxythieno(2,3-c)isoquinolin-5(4H)-one inhibits the reaction [Bleomycin results in increased expression of ACTA2 protein] (PMID 27704718)
- (3R)-((2,3-dihydro-5-methyl-3-((4-morpholinyl)methyl)pyrrolo-(1,2,3-de)-1,4-benzoxazin-6-yl)(1-naphthalenyl))methanone inhibits the reaction [Bleomycin results in increased expression of ACTA2 mRNA] (PMID 31901889)
- (3R)-((2,3-dihydro-5-methyl-3-((4-morpholinyl)methyl)pyrrolo-(1,2,3-de)-1,4-benzoxazin-6-yl)(1-naphthalenyl))methanone inhibits the reaction [Bleomycin results in increased expression of ACTA2 protein] (PMID 31901889)
- 5-hydroxydecanoic acid inhibits the reaction [Diazoxide inhibits the reaction [Bleomycin results in increased expression of ACTA2 protein]] (PMID 37783230)
- [Arsenic Trioxide co-treated with Bleomycin] results in decreased expression of ACTA2 mRNA (PMID 24762191)
- [Bleomycin co-treated with Soot] results in increased expression of ACTA2 protein (PMID 31302203)
- Bleomycin results in increased expression of and results in increased phosphorylation of ACTA2 protein (PMID 28694203)
- Calcitriol inhibits the reaction [Bleomycin results in increased expression of ACTA2 protein] (PMID 26520185)
- CCR2 gene mutant form inhibits the reaction [Bleomycin results in increased expression of ACTA2 mRNA] (PMID 14609568)
- CEBPB protein affects the reaction [Bleomycin results in increased expression of ACTA2 mRNA] (PMID 17177178)
- celastrol inhibits the reaction [Bleomycin results in increased expression of ACTA2 protein] (PMID 31901889)
- Curcumin inhibits the reaction [Bleomycin results in increased expression of ACTA2 mRNA] (PMID 35716765)
- Dexamethasone inhibits the reaction [Bleomycin results in increased expression of ACTA2 mRNA] (PMID 28694203)
- Dexamethasone inhibits the reaction [Bleomycin results in increased expression of and results in increased phosphorylation of ACTA2 protein] (PMID 28694203)
- Diazoxide inhibits the reaction [Bleomycin results in increased expression of ACTA2 protein] (PMID 37783230)
- honokiol inhibits the reaction [Bleomycin results in increased expression of ACTA2 protein] (PMID 32032644)
- icaritin inhibits the reaction [Bleomycin results in increased expression of ACTA2 protein] (PMID 34153405)
- lenabasum inhibits the reaction [Bleomycin results in increased expression of ACTA2 protein] (PMID 27153807)
- loganin inhibits the reaction [Bleomycin results in increased expression of ACTA2 mRNA] (PMID 35279615)
- loganin inhibits the reaction [Bleomycin results in increased expression of ACTA2 protein] (PMID 35279615)
- MIR100HG mRNA affects the reaction [Bleomycin results in increased expression of ACTA2 mRNA] (PMID 35472619)
- MIR100HG mRNA affects the reaction [Bleomycin results in increased expression of ACTA2 protein] (PMID 35472619)
- MIR182 affects the reaction [Bleomycin results in increased expression of ACTA2 protein] (PMID 31884830)
- MKLN1 mRNA alternative form affects the reaction [Bleomycin results in increased expression of ACTA2 protein] (PMID 38460002)
- morroniside inhibits the reaction [Bleomycin results in increased expression of ACTA2 mRNA] (PMID 35279615)
- morroniside inhibits the reaction [Bleomycin results in increased expression of ACTA2 protein] (PMID 35279615)
- Thioctic Acid inhibits the reaction [Bleomycin results in increased expression of ACTA2 mRNA] (PMID 35187969)
- Bleomycin results in increased expression of and results in increased activity of ADAM17 protein (PMID 22687607)
- 5-hydroxydecanoic acid inhibits the reaction [baicalein inhibits the reaction [Bleomycin affects the expression of and affects the localization of AIFM1 protein]] (PMID 37783230)
- 5-hydroxydecanoic acid inhibits the reaction [Diazoxide inhibits the reaction [Bleomycin affects the expression of and affects the localization of AIFM1 protein]] (PMID 37783230)
- baicalein inhibits the reaction [Bleomycin affects the expression of and affects the localization of AIFM1 protein] (PMID 37783230)
- Bleomycin affects the expression of and affects the localization of AIFM1 protein (PMID 37783230)
- Diazoxide inhibits the reaction [Bleomycin affects the expression of and affects the localization of AIFM1 protein] (PMID 37783230)
- [Etoposide co-treated with Cisplatin co-treated with Bleomycin] results in decreased expression of ALDOC protein (PMID 29733421)
- Cannabidiol analog promotes the reaction [Bleomycin results in increased expression of ANGPTL3 protein] (PMID 30825431)
- lenabasum inhibits the reaction [Bleomycin results in increased expression of ANGPTL3 protein] (PMID 30825431)
- [Etoposide co-treated with Cisplatin co-treated with Bleomycin] results in decreased expression of ANXA7 protein (PMID 29733421)
- Cannabidiol analog inhibits the reaction [Bleomycin results in decreased expression of ARG1 protein] (PMID 30825431)
- [Etoposide co-treated with Cisplatin co-treated with Bleomycin] results in increased expression of ATP5ME protein (PMID 29733421)
- [Etoposide co-treated with Cisplatin co-treated with Bleomycin] results in decreased expression of ATP6V1A protein (PMID 29733421)
- 5-hydroxydecanoic acid inhibits the reaction [baicalein inhibits the reaction [Bleomycin results in increased expression of BAX protein]] (PMID 37783230)
- 5-hydroxydecanoic acid inhibits the reaction [Diazoxide inhibits the reaction [Bleomycin results in increased expression of BAX protein]] (PMID 37783230)
- baicalein inhibits the reaction [Bleomycin results in increased expression of BAX protein] (PMID 37783230)
- Bleomycin inhibits the reaction [Azacitidine results in increased expression of BAX mRNA] (PMID 32278510)
- Diazoxide inhibits the reaction [Bleomycin results in increased expression of BAX protein] (PMID 37783230)
- 5-hydroxydecanoic acid inhibits the reaction [baicalein inhibits the reaction [Bleomycin results in decreased expression of BCL2 protein]] (PMID 37783230)
- 5-hydroxydecanoic acid inhibits the reaction [Diazoxide inhibits the reaction [Bleomycin results in decreased expression of BCL2 protein]] (PMID 37783230)
- baicalein inhibits the reaction [Bleomycin results in decreased expression of BCL2 protein] (PMID 37783230)
- Bleomycin inhibits the reaction [Azacitidine results in decreased expression of BCL2 mRNA] (PMID 32278510)
- Bleomycin inhibits the reaction [Azacitidine results in decreased expression of BCL2 protein] (PMID 32278510)
- Diazoxide inhibits the reaction [Bleomycin results in decreased expression of BCL2 protein] (PMID 37783230)
- thymoquinone inhibits the reaction [Bleomycin results in decreased expression of BCL2L1 mRNA] (PMID 34818114)
- [Etoposide co-treated with Cisplatin co-treated with Bleomycin] results in decreased expression of BCL6B mRNA (PMID 29733421)
- 5-hydroxydecanoic acid inhibits the reaction [baicalein inhibits the reaction [Bleomycin results in increased cleavage of CASP3 protein]] (PMID 37783230)
- baicalein inhibits the reaction [Bleomycin results in increased cleavage of CASP3 protein] (PMID 37783230)
- Bleomycin results in decreased expression of and results in decreased activity of CAT protein (PMID 23570914)
- caffeic acid phenethyl ester inhibits the reaction [Bleomycin results in decreased expression of CAT protein] (PMID 23570914)
- Oils, Volatile inhibits the reaction [Bleomycin results in decreased activity of CAT protein] (PMID 28850077)
- Cannabidiol analog inhibits the reaction [Bleomycin results in decreased expression of CBX8 mRNA] (PMID 30825431)
- lenabasum inhibits the reaction [Bleomycin results in decreased expression of CBX8 mRNA] (PMID 30825431)
- CCL11 gene mutant form results in decreased susceptibility to Bleomycin (PMID 16314464)
- CCL11 protein promotes the reaction [Bleomycin results in increased expression of CCL2 mRNA] (PMID 16314464)
- CCL11 protein promotes the reaction [Bleomycin results in increased expression of TGFB1 mRNA] (PMID 16314464)
- CCL12 protein affects the reaction [Dinoprostone inhibits the reaction [Bleomycin results in increased expression of TGFB3 mRNA]] (PMID 28434932)
- [CCL12 protein co-treated with Dinoprostone] affects the reaction [Bleomycin results in increased expression of CCN2 mRNA] (PMID 28434932)
- [CCL12 protein co-treated with Dinoprostone] affects the reaction [Bleomycin results in increased expression of TGFB1 mRNA] (PMID 28434932)
- [CCL12 protein co-treated with Dinoprostone] affects the reaction [Bleomycin results in increased expression of TGFB2 mRNA] (PMID 28434932)
- [CCL12 protein co-treated with Dinoprostone] affects the reaction [Bleomycin results in increased expression of TGFBR1 mRNA] (PMID 28434932)
- [CCL12 protein co-treated with Dinoprostone] affects the reaction [Bleomycin results in increased expression of TGFBR2 mRNA] (PMID 28434932)
- Dinoprostone inhibits the reaction [Bleomycin results in increased expression of CCL12 mRNA] (PMID 28434932)
- Calcitriol inhibits the reaction [Bleomycin results in increased expression of CCL2 mRNA] (PMID 26520185)
- Cannabidiol analog inhibits the reaction [Bleomycin results in increased expression of CCL2 mRNA] (PMID 30033591)
- CEBPB protein affects the reaction [Bleomycin results in increased expression of CCL2 mRNA] (PMID 17177178)
- N-((3-(aminomethyl)phenyl)methyl)ethanimidamide inhibits the reaction [Bleomycin results in increased expression of CCL2 mRNA] (PMID 26526764)
- Rosiglitazone inhibits the reaction [Bleomycin results in increased expression of CCL2 protein] (PMID 19147827)
- SPL-334 inhibits the reaction [Bleomycin results in increased expression of CCL2 protein] (PMID 26209236)
- tetrathiomolybdate inhibits the reaction [Bleomycin results in increased expression of CCL2 mRNA] (PMID 15541506)
- tetrathiomolybdate inhibits the reaction [Bleomycin results in increased expression of CCL2 protein] (PMID 15541506)
- Calcitriol inhibits the reaction [Bleomycin results in increased expression of CCL3 mRNA] (PMID 26520185)
- SLCO2A1 gene mutant form promotes the reaction [Bleomycin results in increased expression of CCL5 mRNA] (PMID 32828905)
- bufotalin inhibits the reaction [Bleomycin results in increased expression of CCN2 protein] (PMID 38158113)
- [HIF1A protein co-treated with Dinoprostone] affects the reaction [Bleomycin results in increased expression of CCN2 mRNA] (PMID 28434932)
- honokiol inhibits the reaction [Bleomycin results in increased expression of CCN2 protein] (PMID 32032644)
- lenabasum inhibits the reaction [Bleomycin results in increased expression of CCN2 protein] (PMID 27153807)
- [MMP3 protein co-treated with Dinoprostone] affects the reaction [Bleomycin results in increased expression of CCN2 mRNA] (PMID 28434932)
- OGG1 protein affects the reaction [Bleomycin results in increased expression of CCN2 protein] (PMID 35654123)
- OGG1 protein inhibits the reaction [TH5487 inhibits the reaction [Bleomycin results in increased expression of CCN2 protein]] (PMID 35654123)
- OGG1 protein promotes the reaction [Bleomycin results in increased expression of CCN2 protein] (PMID 35654123)
- pirfenidone inhibits the reaction [Bleomycin results in increased expression of CCN2 protein] (PMID 35654123)
- Simvastatin inhibits the reaction [Bleomycin results in increased expression of CCN2 mRNA] (PMID 19080365)
- Simvastatin inhibits the reaction [Bleomycin results in increased expression of CCN2 protein] (PMID 19080365)
- TH5487 inhibits the reaction [Bleomycin results in increased expression of CCN2 protein] (PMID 35654123)
- CCR2 gene mutant form inhibits the reaction [Bleomycin results in increased expression of COL1A1 mRNA] (PMID 14609568)
- CCR2 gene mutant form inhibits the reaction [Bleomycin results in increased expression of TGFB1 mRNA] (PMID 14609568)
- CCR2 gene mutant form inhibits the reaction [Bleomycin results in increased expression of TNF mRNA] (PMID 14609568)
- CCR2 gene mutant form results in decreased susceptibility to Bleomycin (PMID 14609568)
- Cannabidiol analog inhibits the reaction [Bleomycin results in increased expression of CCR5 mRNA] (PMID 30825431)
- lenabasum inhibits the reaction [Bleomycin results in increased expression of CCR5 mRNA] (PMID 30825431)
- [Etoposide co-treated with Cisplatin co-treated with Bleomycin] results in decreased expression of CCT8 protein (PMID 29733421)
- Cannabidiol analog inhibits the reaction [Bleomycin results in increased expression of CD33 mRNA] (PMID 30825431)
- lenabasum inhibits the reaction [Bleomycin results in increased expression of CD33 mRNA] (PMID 30825431)
- Cannabidiol analog inhibits the reaction [Bleomycin results in decreased expression of CD34 protein] (PMID 30825431)
- honokiol inhibits the reaction [Bleomycin results in increased expression of CD44 protein] (PMID 32032644)
- 12-(3-adamantan-1-ylureido)dodecanoic acid inhibits the reaction [Bleomycin results in decreased expression of CDH1 mRNA] (PMID 28694203)
- 12-(3-adamantan-1-ylureido)dodecanoic acid inhibits the reaction [Bleomycin results in decreased expression of CDH1 protein] (PMID 28694203)
- Dexamethasone inhibits the reaction [Bleomycin results in decreased expression of CDH1 mRNA] (PMID 28300665, 28694203)
- Dexamethasone inhibits the reaction [Bleomycin results in decreased expression of CDH1 protein] (PMID 28300665, 28694203)
- geranylgeranylacetone inhibits the reaction [Bleomycin results in decreased expression of CDH1 mRNA] (PMID 37307957)
- geranylgeranylacetone inhibits the reaction [Bleomycin results in decreased expression of CDH1 protein] (PMID 37307957)
- Grape Seed Extract inhibits the reaction [Bleomycin results in decreased expression of CDH1 mRNA] (PMID 28300665)
- Grape Seed Extract inhibits the reaction [Bleomycin results in decreased expression of CDH1 protein] (PMID 28300665)
- honokiol inhibits the reaction [Bleomycin results in decreased expression of CDH1 protein] (PMID 32032644)
- MIR100HG mRNA affects the reaction [Bleomycin results in decreased expression of CDH1 mRNA] (PMID 35472619)
- MIR100HG mRNA affects the reaction [Bleomycin results in decreased expression of CDH1 protein] (PMID 35472619)
- MKLN1 mRNA alternative form affects the reaction [Bleomycin results in decreased expression of CDH1 protein] (PMID 38460002)
- OGG1 protein affects the reaction [Bleomycin results in decreased expression of CDH1 protein] (PMID 35654123)
- OGG1 protein inhibits the reaction [TH5487 inhibits the reaction [Bleomycin results in decreased expression of CDH1 protein]] (PMID 35654123)
- pirfenidone inhibits the reaction [Bleomycin results in decreased expression of CDH1 protein] (PMID 35654123)
- TH5487 inhibits the reaction [Bleomycin results in decreased expression of CDH1 protein] (PMID 35654123)
- OGG1 protein affects the reaction [Bleomycin results in increased expression of CDH2 protein] (PMID 35654123)
- OGG1 protein inhibits the reaction [TH5487 inhibits the reaction [Bleomycin results in increased expression of CDH2 protein]] (PMID 35654123)
- pirfenidone inhibits the reaction [Bleomycin results in increased expression of CDH2 protein] (PMID 35654123)
- TH5487 inhibits the reaction [Bleomycin results in increased expression of CDH2 protein] (PMID 35654123)
- MKLN1 mRNA alternative form affects the reaction [Bleomycin results in increased expression of CDK8 protein] (PMID 38460002)
- CEBPB gene mutant form results in decreased susceptibility to Bleomycin (PMID 17177178)
- CEBPB protein affects the reaction [Bleomycin results in increased expression of IL1B mRNA] (PMID 17177178)
- CEBPB protein affects the reaction [Bleomycin results in increased expression of TGFB1 mRNA] (PMID 17177178)
- CEBPB protein affects the reaction [Bleomycin results in increased expression of TNF mRNA] (PMID 17177178)
- CEBPB protein results in increased susceptibility to Bleomycin (PMID 21998664)
- Cannabidiol analog inhibits the reaction [Bleomycin results in decreased expression of CENPE mRNA] (PMID 30825431)
- lenabasum inhibits the reaction [Bleomycin results in decreased expression of CENPE mRNA] (PMID 30825431)
- 5-hydroxydecanoic acid inhibits the reaction [baicalein inhibits the reaction [Bleomycin results in increased expression of COL1A1 protein]] (PMID 37783230)
- 5-hydroxydecanoic acid inhibits the reaction [Diazoxide inhibits the reaction [Bleomycin results in increased expression of COL1A1 protein]] (PMID 37783230)
- Arsenic Trioxide inhibits the reaction [Bleomycin results in increased expression of COL1A1 mRNA] (PMID 24762191)
- Arsenic Trioxide inhibits the reaction [Bleomycin results in increased expression of COL1A1 protein] (PMID 24762191)
- baicalein inhibits the reaction [Bleomycin results in increased expression of COL1A1 protein] (PMID 37783230)
- [Bleomycin co-treated with Soot] results in increased expression of COL1A1 protein (PMID 31302203)
- Dexamethasone inhibits the reaction [Bleomycin results in increased expression of COL1A1 mRNA] (PMID 28300665)
- Dexamethasone inhibits the reaction [Bleomycin results in increased expression of COL1A1 protein] (PMID 28300665)
- Diazoxide inhibits the reaction [Bleomycin results in increased expression of COL1A1 protein] (PMID 37783230)
- Enalapril inhibits the reaction [Bleomycin results in increased expression of COL1A1 mRNA] (PMID 12003776)
- geranylgeranylacetone inhibits the reaction [Bleomycin results in increased expression of COL1A1 mRNA] (PMID 37307957)
- geranylgeranylacetone inhibits the reaction [Bleomycin results in increased expression of COL1A1 protein] (PMID 37307957)
- Grape Seed Extract inhibits the reaction [Bleomycin results in increased expression of COL1A1 mRNA] (PMID 28300665)
- Grape Seed Extract inhibits the reaction [Bleomycin results in increased expression of COL1A1 protein] (PMID 28300665)
- icaritin inhibits the reaction [Bleomycin results in increased expression of COL1A1 mRNA] (PMID 34153405)
- Rosiglitazone inhibits the reaction [Bleomycin results in increased expression of COL1A1 mRNA] (PMID 19147827)
- S1PR5 protein affects the reaction [Bleomycin results in increased expression of COL1A1 mRNA] (PMID 29033951)
- Thioctic Acid inhibits the reaction [Bleomycin results in increased expression of COL1A1 mRNA] (PMID 35187969)
- geranylgeranylacetone inhibits the reaction [Bleomycin results in increased expression of COL1A2 mRNA] (PMID 37307957)
- geranylgeranylacetone inhibits the reaction [Bleomycin results in increased expression of COL1A2 protein] (PMID 37307957)
- MIR100HG mRNA affects the reaction [Bleomycin results in increased expression of COL1A2 protein] (PMID 35472619)
- Rosiglitazone inhibits the reaction [Bleomycin results in increased expression of COL1A2 mRNA] (PMID 19147827)
- honokiol inhibits the reaction [Bleomycin results in increased expression of COL3A1 protein] (PMID 32032644)
- [S1PR5 protein affects the susceptibility to Bleomycin] which affects the expression of COMP protein (PMID 29033951)
- tetrathiomolybdate inhibits the reaction [Bleomycin results in increased expression of CP protein] (PMID 12624602)
- Cannabidiol analog promotes the reaction [Bleomycin results in increased expression of CX3CL1 protein] (PMID 30825431)
- lenabasum inhibits the reaction [Bleomycin results in increased expression of CX3CL1 protein] (PMID 30825431)
- TRPM2 gene mutant form inhibits the reaction [Bleomycin results in increased secretion of CXCL1 protein] (PMID 26600069)
- 3-aminobenzamide inhibits the reaction [Bleomycin results in increased secretion of CXCL2 protein] (PMID 26600069)
- Calcitriol inhibits the reaction [Bleomycin results in increased expression of CXCL2 mRNA] (PMID 26520185)
- N-(oxo-5,6-dihydrophenanthridin-2-yl)-N,N-dimethylacetamide hydrochloride inhibits the reaction [Bleomycin results in increased secretion of CXCL2 protein] (PMID 26600069)
- TRPM2 gene mutant form inhibits the reaction [Bleomycin results in increased secretion of CXCL2 protein] (PMID 26600069)
- Thioctic Acid inhibits the reaction [Bleomycin results in increased expression of CYBA mRNA] (PMID 35187969)
- Cannabidiol analog inhibits the reaction [Bleomycin results in decreased expression of DLL4 protein] (PMID 30825431)
- lenabasum promotes the reaction [Bleomycin results in decreased expression of DLL4 protein] (PMID 30825431)
- Rosiglitazone inhibits the reaction [Bleomycin results in increased expression of EGR1 mRNA] (PMID 19147827)
- Cannabidiol analog inhibits the reaction [Bleomycin results in increased expression of EMCN mRNA] (PMID 30825431)
- lenabasum inhibits the reaction [Bleomycin results in increased expression of EMCN mRNA] (PMID 30825431)
- Cannabidiol analog promotes the reaction [Bleomycin results in increased expression of ENG protein] (PMID 30825431)
- Cannabidiol analog inhibits the reaction [Bleomycin results in decreased expression of ESPL1 mRNA] (PMID 30825431)
- lenabasum inhibits the reaction [Bleomycin results in decreased expression of ESPL1 mRNA] (PMID 30825431)
- Cannabidiol analog promotes the reaction [Bleomycin results in increased expression of FGF1 protein] (PMID 30825431)
- Cannabidiol analog promotes the reaction [Bleomycin results in increased expression of FGF2 protein] (PMID 30825431)
